Isoflurophate
organism not stated, Comparative Toxicogenomics Database, MeSH D007531

Isoflurophate affects the activity of protein:
- PNPLA6 (PMID 8393746)
